Regulon: PsrA regulon
Organism: Shewanella sediminis HAW-EB3
Source: RegPrecise 3
Regulator type: Transcription factor
Regulation mode: repressor
Size: 27 genes in 18 operons
Method: comparative genomics reconstruction; positions are relative to the first gene's start codon
Biological process: Fatty acid degradation
Effector: Oleate
Regulator family: TetR
Regulator locus tag: Ssed_2066
Regulog: PsrA - Shewanellaceae

Regulated operons:
Operon fadD3
  Site: ATTAAAACGATCGTTTGCTT at -180 (score 5.5)
  fadD3 (Ssed_1667): long-chain-fatty-acid--CoA ligase
Operon SO0080
  Site: AGTTAAACAACCGTTTGAAT at -32 (score 5.8)
  SO0080 (Ssed_4456): thioesterase superfamily protein
Operon etfB-etfA
  Site: ATACAAACGGTCGTTTGAAT at -120 (score 5.6)
  etfB (Ssed_1445): electron transfer flavoprotein, beta subunit
  etfA (Ssed_1446): electron transfer flavoprotein, alpha subunit
Operon echH
  Site: AATTAAACGCTTGTTTGAAT at -78 (score 6)
  echH (Ssed_0770): enoyl-CoA hydratase/isomerase family protein
Operon SO2935
  Site: AATTAATCATTTGTTTTAAA at -86 (score 5.1)
  SO2935 (Ssed_1692): oxidoreductase, short-chain dehydrogenase/reductase family
Operon sdhC-sdhD-sdhA-sdhB
  Site: ATTTAAATAAGTGTTTAAAT at -349 (score 5.8)
  sdhC (Ssed_2818): succinate dehydrogenase, cytochrome b556 subunit
  sdhD (Ssed_2817): succinate dehydrogenase subunit D
  sdhA (Ssed_2816): succinate dehydrogenase, flavoprotein subunit
  sdhB (Ssed_2815): succinate dehydrogenase, iron-sulfur protein
Operon fadE2
  Site: TTTTAAACGTTTGTTTGAAA at -156 (score 5.6)
  fadE2 (Ssed_1999): oxidoreductase, acyl-CoA dehydrogenase family
Operon acdH
  Site: ATTAAAACAACTGTTTTAAT at -40 (score 6.1)
  acdH (Ssed_2292): acyl-CoA dehydrogenase family protein
Operon fadI-fadJ
  Site: AACCAAACAACTGTTTAAAA at -183 (score 5.4)
  fadI (Ssed_1628): fatty oxidation complex, beta subunit
  fadJ (Ssed_1629): fatty oxidation complex, alpha subunit
Operon fadH
  Sites: TTTAAATCACTTGTTTAAAA at -31 (score 5); TTTAAAAAGGATGTTTGAAT at -18 (score 5.4)
  fadH (Ssed_2310): NADP-dependent 2,4-dienoyl-CoA reductase
Operon fadB-fadA
  Site: AATCAAACACCCGTTTAAAT at -228 (score 6.1)
  fadB (Ssed_0023): fatty oxidation complex, alpha subunit
  fadA (Ssed_0022): fatty oxidation complex, beta subunit
Operon fadD2
  Site: ATCTAAACGCCTGTTTGATT at -83 (score 5.6)
  fadD2 (Ssed_3695): long-chain-fatty-acid--CoA ligase
Operon aceB-aceA
  Site: ATTGAAACGGTCGTATGAAT at -506 (score 5.3)
  aceB (Ssed_1414): malate synthase A
  aceA (Ssed_1415): isocitrate lyase
Operon etfD
  Site: ATTAAAACACCCGTTTAACG at -49 (score 5.2)
  etfD (Ssed_4403): electron-transferring-flavoprotein dehydrogenase
Operon SO0881-SO0882
  Site: ATTAAAACGTGTGTTTAATT at -260 (score 5.9)
  SO0881 (Ssed_3864): conserved hypothetical protein
  SO0882 (Ssed_3863): oxidoreductase, GMC family
Operon fadD1
  Site: ATTAAAACGCCTGTATGAAT at -132 (score 5.7)
  fadD1 (Ssed_2523): long-chain-fatty-acid--CoA ligase
Operon gltA
  Site: ATTTAAACACTTATTTAAAT at -100 (score 5.8)
  gltA (Ssed_2819): citrate synthase
Operon psrA-fadE1
  Site: ATTTAAACGGGTGTTTAAAA at -40 (score 6)
  psrA (Ssed_2066): fatty acid degradation transcriptional regulator, TetR family
  fadE1 (Ssed_2067): oxidoreductase, acyl-CoA dehydrogenase family
